Pathway figure: MTOR pathway in T cells
Paper: Nutrient Sensing via mTOR in T Cells Maintains a Tolerogenic Microenvironment. Duncan Howie, et al. Front Immunol. 2014;5:409. PMC4147234, Figure 2
Text mining of the figure suggests these Homo sapiens genes: CD28, IL2, RICTOR, ILK, TSC1, RHEB, FOXP3

Caption: The mTOR pathway in T cells. The mechanistic target of rapamycin (mTOR) is a component of both the TORC1 and TORC2 signaling complexes. The TORC1 complex acts as the main integrator of many different signals (input signals shown in blue text) from nutrients such as glucose, via TORC2, the TCR, costimulation and growth factors, via PI3K and AKT, and amino acids via the regulator complex. Hypoxia and AMP levels are also sensed via AMPK and TSC1/2. AKT activation downstream of TORC2 is important for cell survival, drives the expression of the glucose receptor (Glut1) and glycolytic metabolism, and is required for the differentiation into Th2 cells (outputs of signaling shown outlined in red). TORC1 is important for the initiation of mRNA translation via S6K1 mediated phosphorylation of the ribosomal protein S6, and the up-regulation of amino acid transporters at the cell surface. TORC1 also activates lipid oxidation and cell proliferation while it inhibits the expression of FOXP3 and Treg differentiation in favor of Th1 and Th17 cells. The sites where three different clinically available drugs (rapamycin, fingolimod, and metformin) impact on the mTOR pathway are indicated (orange boxes).
